Reaction: 2 H2O + 1,4,5,6-Tetrahydro-6-oxonicotinate <-> NH3 + (S)-2-Formylglutarate (SABIO-RK)

Eubacterium barkeri: enamidase (EC 3.5.2.18), Ena (Q0QLE9). Source: Molecular and functional analysis of nicotinate catabolism in Eubacterium barkeri (PMID 16894175).
  H2O + 1,4,5,6-Tetrahydro-6-oxonicotinate => NH3 + (S)-2-Formylglutarate; pH 9.5; Km(1,4,5,6-Tetrahydro-6-oxonicotinate) 0.005 M, specific enz. activity 0.00095 katal g^-1